# MYST4 protein (gene MYST4, UniProt A7E390, BMDBP02530)

Organism: Bos taurus
Type: enzyme
General function: Involved in DNA binding

## Associated metabolites
Zinc